Enzyme: Transferred to 1.17.3.2
EC 1.2.3.2
Class: Oxidoreductases > Acting on the aldehyde or oxo group of donors > With oxygen as acceptor

Comment
- Transferred entry: xanthine oxidase. Now EC 1.17.3.2, xanthine oxidase

History
- EC 1.2.3.2 created 1961, deleted 1984
